protein YIPF5/7
KEGG ortholog K20363
Symbol: YIPF5_7, YIP1

## Diseases
Microcephaly syndrome (H02132)

## Functional classification
KEGG Orthology (KO) > Brite Hierarchies > Protein families: genetic information processing > Membrane trafficking
Membrane trafficking > Endoplasmic reticulum (ER) - Golgi transport > Others > YIPF proteins

## Genes in model organisms
Homo sapiens (human): YIPF7, YIPF5
Mus musculus (house mouse): Yipf5, Yipf7
Drosophila melanogaster (fruit fly): Yip1d1
Caenorhabditis elegans (nematode): F32D8.14
Saccharomyces cerevisiae (budding yeast): YIP1
Arabidopsis thaliana (thale cress): AT2G36300, AT3G52760
Rattus norvegicus (rat): Yipf5, Yipf7
Danio rerio (zebrafish): yipf5, zgc:123321
Schizosaccharomyces pombe (fission yeast): SPOM_SPCC61.04C
Oryza sativa japonica (Japanese rice): 4332496

## Cross-references
COG: COG5080
TC: 9.B.135

## References
Tang BL et al. A membrane protein enriched in endoplasmic reticulum exit sites interacts with COPII. J Biol Chem 276:40008-17 (2001) PMID:11489904
Barrowman J et al. The Yip1p.Yif1p complex is required for the fusion competence of endoplasmic reticulum-derived vesicles. J Biol Chem 278:19878-84 (2003) PMID:12657649
